L-methionine biosynthesis via salvage pathway in Aeromonas salmonicida (strain A449)

Class: Amino-acid biosynthesis

Sub-pathway: S-methyl-5-thio-alpha-D-ribose 1-phosphate from S-methyl-5'-thioadenosine (hydrolase route)
Step 1 of 2: 5'-methylthioadenosine/S-adenosylhomocysteine nucleosidase, gene mtnN (ASA_2653), UniProt A4SP53, EC 3.2.2.9
  S-adenosyl-L-homocysteine + H2O = S-(5-deoxy-D-ribos-5-yl)-L-homocysteine + adenine [RHEA:17805]
  S-methyl-5'-thioadenosine + H2O = 5-(methylsulfanyl)-D-ribose + adenine [RHEA:13617]
  5'-deoxyadenosine + H2O => 5-deoxy-D-ribose + adenine [RHEA:29859]
  Function: Catalyzes the irreversible cleavage of the glycosidic bond in both 5'-methylthioadenosine (MTA) and S-adenosylhomocysteine (SAH/AdoHcy) to adenine and the corresponding thioribose, 5'-methylthioribose and S-ribosylhomocysteine, respectively. Also cleaves 5'-deoxyadenosine, a toxic by-product of radical S-adenosylmethionine (SAM) enzymes, into 5-deoxyribose and adenine.
  Evidence for the pathway: by sequence model
